Organism: Homo sapiens

Regulation collected from pathway and interaction resources:
SDC4 (Syndecan-4) activates [this gene product] [Adhesome, KEGG, Wang; PMID 10633082]
Binding partners, no direction known: HNRNPH1 [HINT, HuRI, IntAct; PMID 35271311, 32296183]; PXN [Adhesome, Wang; PMID 11805099]; TGFB1I1 [Adhesome, Wang; PMID 11805099]; TRAF2 [HuRI, IntAct; PMID 25416956, 32296183]

Intercellular roles and location: intracellular, intracellular intercellular related

Target: NUDT16L1
Identifier: Q9BRJ7
Protein name: Tudor-interacting repair regulator protein